MAVS-TOMM70 complex
Homo sapiens, CORUM

Tom70 is found to interact specifically with MAVS during RNA virus infection. Tom70 plays an essential role in the antiviral response.

Functions: mitochondrial outer membrane; viral process; antiviral innate immune response
Cell line: HEK293T cells
Purification: coimmunoprecipitation; western blot
Reference: PMID 20628368

Subunits (2):
- TOMM70 (translocase of outer mitochondrial membrane 70): Mitochondrial import receptor subunit TOM70
- MAVS (mitochondrial antiviral signaling protein): Mitochondrial antiviral-signaling protein
